Kremen2 (MGI:MGI:1920266)
GO-CAM causal activity model. Organism: Mus musculus.

Annotated activities:
- Kremen2 has protein binding; input Dkk1 [PMID 16126904]